Pathway figure: KEGG pathways significantly associated with NPG
Paper: Hypothesis-independent pathway analysis implicates GABA and Acetyl-CoA metabolism in primary open-angle glaucoma and normal-pressure glaucoma. Jessica N. Cooke Bailey, et al. Hum Genet. ;133(10):1319-1330. PMC4273559, F2
Automatic matches of the figure's words to Homo sapiens gene names (unchecked): CACNA1C, PLA2G4B, JMJD7-PLA2G4B, ECHS1, ALDH3A2, CACNG5, CACNG4, SOS1, BDH1, FYN, RAC3, HMGCS1, PRKCA, EHHADH, PDHB, MECOM, MAPKAPK3, CD14, MEF2C, GADD45G, WNT4, WNT8B, GOT1, EXT2, WNT6, WNT10A, BMP7, XYLT1, HHIP
Automatic matches of the figure's words to Mus musculus gene names (unchecked): fc, Cacna1c, Pla2g4b, Echs1, Aldh3a2, Cacng5, Cacng4, Sos1, Bdh1, Fyn, Rac3, Hmgcs1, Prkca, Ehhadh, Pdhb, Mecom, Mapkapk3, Cd14, Mef2c, Gadd45g, Wnt4, Wnt8b, wn, Got1, Ext2, Wnt6, Wnt10a, Bmp7, Xylt1, Hhip

Caption: KEGG pathways significantly associated with NPG. Pathways with a permutated p of <0.001 are presented (blue font). The individual genes within the associated pathways with gene-based permutated p values <0.001 are listed in black font and are contained in the ellipse corresponding to the pathway. Genes that are present in more than one pathway are indicated by overlapping ellipses. With the exception of FYN, the genes with significant association in the Fc epsilon RI signaling pathway are also included in the MAPK signaling pathway. Similarly, both of the significant genes in the synthesis and degradation of ketone bodies pathway (BDH1, HMGCS1) are also found in the butanoate pathway. The significantly associated genes in the Hedgehog signaling pathway, the phenylalanine, tyrosine and tryptophan biosynthesis pathway and the glycosaminoglycan biosynthesis-heparan sulfate pathway did not overlap with any other pathway. NPG normal-pressure glaucoma; FYN tyrosine-protein kinase Fyn; JMJD7-PLA2G4B jumonji domain containing 7-phospholipase A2, group IVB (cytosolic) read-through; RAC3 ras-related C3 botulinum toxin substrate 3; PRKCA protein kinase C, alpha; CACNA1C calcium channel, voltage-dependent, L type, alpha 1C subunit; PLA2G4B phospholipase A2, group IVB (cytosolic); CACNG5 calcium channel, voltage-dependent, gamma subunit 5; CACNG4 calcium channel, voltage-dependent, gamma subunit 4; SOS1 son of sevenless homolog 1; MECOM MDS1 and EVI1 complex locus; MAPKAPK3 mitogen-activated protein kinase-activated protein kinase 3; CD14 cluster of differentiation 14; MEF2C myocyte enhancer factor 2C; GADD45G growth arrest and DNA -damage-inducible, gamma; BDH1 3-hydroxybutyrate dehydrogenase, type 1; HMGCS1 3-hydroxy-3-methylglutaryl-Coenzyme A synthase 1; ECHS1 enoyl-Coenzyme A hydratase, short chain, 1; ALDH3A2 aldehyde dehydrogenase 3A2; EHHADH enoyl-Coenzyme A, hydratase/3-hydroxyacyl-Coenzyme A dehydrogenase; PDHB pyruvate dehydrogenase (lipoamide) beta; WNT4 wingless-type MMTV integration site family, member 4; WNT8B wingless-type MMTV integration site family, member 8b; WNT6 wingless-type MMTV integration site family, member 6; WNT10A wingless-type MMTV integration site family, member 10a; BMP7 bone morphogenetic protein 7; HHIP hedgehog interacting protein; GOT1 glutamic-oxaloacetic transaminase 1; PKU1 phenylalanine hydroxylase; IL4I1 interleukin 4 induced 1; EXT2 exostosin glycosyltransferase 2; XYLT1 xylosyltransferase I
